# delta like canonical Notch ligand 3

Ligands:
Approved drug: tarlatamab (antibody, binding; pKd 8.5; human; PMID 33203642)
rovalpituzumab tesirine (antibody, binding, selective; human; PMID 31215500)
ETN029 (binding; human)